Pathway figure: Death in the CNS: Six microns under
Paper: Death in the CNS: Six microns under. Michael R. Elliott, et al. Cell. 2008 May 2;133(3):393-395. PMC2902558, F1
Possible Drosophila melanogaster genes, matched automatically to the figure's text: cag, Rab5, Rab7, Lamp1

Caption: The model depicts two NIMROD transmembrane proteins SIMU and Draper with their extracellular EGF-like NIM repeats (purple ovals) and EMILIN-like (EMI) protein interaction domains. Kurant et al. demonstrate that the novel glial cell membrane protein SIMU tethers apoptotic cells for efficient phagocytic clearance of apoptotic neurons in the developing Drosophila CNS. SIMU also is in the same pathway as Draper and appears to function upstream of Draper, and the authors suggest an additional role for Draper in corpse degradation. Others have found a role for Draper in corpse recognition (binding to an unknown ligand) and internalization via the cytoplasmic adapter dCED-6), thus the arrows indicate that Draper may also directly recognize apoptotic cells via an unknown ligand. How SIMU talks to Draper is not known, but one speculation would be that the EMI domains of the two proteins play a role in their communication. Since SIMU appears to be involved in the initial recognition and uptake steps but lacks an intracellular signaling domain it is possible that SIMU interacts with another engulfment receptor(s) to transmit signals necessary for cytoskeletal rearrangement and corpse internalization.
